A drug

Properties
  Formula: C17H13ClN4
  Exact mass: 308.0829
  Mol weight: 308.76

Efficacy
  Antianxiety, Minor tranquilizer, Sedative-hypnotic

Diseases
  Generalized anxiety disorder
  Panic disorder

Pathways of the targets
  Neuroactive ligand-receptor interaction (hsa04080)
  GABAergic synapse (hsa04727)

Metabolism
  Enzyme: CYP3A

Class
  Neuropsychiatric agent
  DG01567  GABA-A receptor agonist
  DG01914  Anxiolytics, benzodiazepine derivatives
  Metabolizing enzyme substrate
  DG01633  CYP3A/CYP3A4 substrate

Name of this drug: Alprazolam (JP19/USP/INN)
KEGG drug D00225
Also called: Xanax (TN)

Products
  ALPRAZOLAM (A-S Medication Solutions), ALPRAZOLAM (A-S Medication Solutions), ALPRAZOLAM (A-S Medication Solutions), ALPRAZOLAM (ANI Pharmaceuticals), ALPRAZOLAM (ASCLEMED USA), ALPRAZOLAM (Actavis Pharma), ALPRAZOLAM (Actavis Pharma), ALPRAZOLAM (Actavis Pharma), ALPRAZOLAM (Advanced Rx Pharmacy of Tennessee), ALPRAZOLAM (Advanced Rx of Tennessee), ALPRAZOLAM (Advanced Rx of Tennessee), ALPRAZOLAM (Advanced Rx of Tennessee), ALPRAZOLAM (Advanced Rx of Tennessee), ALPRAZOLAM (American Health Packaging), ALPRAZOLAM (Amneal Pharmaceuticals LLC), ALPRAZOLAM (Aphena Pharma Solutions - Tennessee), ALPRAZOLAM (Aphena Pharma Solutions - Tennessee), ALPRAZOLAM (Aphena Pharma Solutions - Tennessee), ALPRAZOLAM (Aphena Pharma Solutions - Tennessee), ALPRAZOLAM (Aphena Pharma Solutions - Tennessee), ALPRAZOLAM (Asclemed USA), ALPRAZOLAM (Asclemed USA), ALPRAZOLAM (Aurobindo Pharma Limited), ALPRAZOLAM (Aurobindo Pharma Limited), ALPRAZOLAM (AvPAK), ALPRAZOLAM (Bryant Ranch Prepack), ALPRAZOLAM (Bryant Ranch Prepack), ALPRAZOLAM (Bryant Ranch Prepack), ALPRAZOLAM (Bryant Ranch Prepack), ALPRAZOLAM (Bryant Ranch Prepack), ALPRAZOLAM (Bryant Ranch Prepack), ALPRAZOLAM (Bryant Ranch Prepack), ALPRAZOLAM (Bryant Ranch Prepack), ALPRAZOLAM (Bryant Ranch Prepack), ALPRAZOLAM (Bryant Ranch Prepack), ALPRAZOLAM (Bryant Ranch Prepack), ALPRAZOLAM (Coupler LLC), ALPRAZOLAM (Coupler LLC), ALPRAZOLAM (Direct_Rx), ALPRAZOLAM (Hikma Pharmaceuticals USA), ALPRAZOLAM (Medsource Pharmaceuticals), ALPRAZOLAM (Mylan Pharmaceuticals), ALPRAZOLAM (Mylan Pharmaceuticals), ALPRAZOLAM (Natco Pharma USA LLC), ALPRAZOLAM (Northwind Health Company), ALPRAZOLAM (NuCare Pharmaceuticals), ALPRAZOLAM (NuCare Pharmaceuticals), ALPRAZOLAM (NuCare Pharmaceuticals), ALPRAZOLAM (NuCare Pharmaceuticals), ALPRAZOLAM (NuCare Pharmaceuticals), ALPRAZOLAM (NuCare Pharmaceuticals), ALPRAZOLAM (NuCare Pharmaceuticals), ALPRAZOLAM (PD-Rx Pharmaceuticals), ALPRAZOLAM (PD-Rx Pharmaceuticals), ALPRAZOLAM (PD-Rx Pharmaceuticals), ALPRAZOLAM (PD-Rx Pharmaceuticals), ALPRAZOLAM (PD-Rx Pharmaceuticals), ALPRAZOLAM (Par Health USA), ALPRAZOLAM (Preferred Pharmaceuticals), ALPRAZOLAM (Preferred Pharmaceuticals), ALPRAZOLAM (PreferredPharmaceuticals), ALPRAZOLAM (Proficient Rx LP), ALPRAZOLAM (Proficient Rx LP), ALPRAZOLAM (Proficient Rx LP), ALPRAZOLAM (Proficient Rx LP), ALPRAZOLAM (Proficient Rx LP), ALPRAZOLAM (Proficient Rx LP), ALPRAZOLAM (Proficient Rx LP), ALPRAZOLAM (Proficient Rx LP), ALPRAZOLAM (Proficient Rx LP), ALPRAZOLAM (Proficient Rx LP), ALPRAZOLAM (Quality Care Products), ALPRAZOLAM (REMEDYREPACK), ALPRAZOLAM (ST. MARY'S MEDICAL PARK PHARMACY), ALPRAZOLAM (Sandoz), ALPRAZOLAM C-IV (Direct_Rx), ALPRAZOLAM C-IV (Direct_Rx), ALPRAZOLAM ODT C-IV (Direct_Rx)

Classification
  Anatomical Therapeutic Chemical (ATC) classification > N NERVOUS SYSTEM > N05 PSYCHOLEPTICS > N05B ANXIOLYTICS > N05BA Benzodiazepine derivatives > N05BA12 Alprazolam
  USP drug classification > Anxiolytics > Benzodiazepines > Alprazolam
  Therapeutic category of drugs in Japan > 1  Agents affecting nervous system and sensory organs > 11  Agents affecting central nervous system > 112  Hypnotics and sedatives, anxiolytics > 1124  Benzodiazepins
  Drug groups > Neuropsychiatric agent > DG01567  GABA-A receptor agonist
  Drug groups > Neuropsychiatric agent > DG01914  Anxiolytics, benzodiazepine derivatives
  Drug groups > Metabolizing enzyme substrate > DG01633  CYP3A/CYP3A4 substrate
  Target-based classification of drugs > Ion channels > Ligand-gated ion channels > GABA (ionotropic) > GABR
  Drugs listed in the Japanese Pharmacopoeia > Chemicals
  Drug metabolizing enzymes and transporters [br08309.html] > Drug metabolizing enzymes
  Narcotics and psychotropics in Japan [br08308.html] > Psychotropics by Cabinet order Article 3 (78 substances)

Comment
  Benzodiazepine derivative
  Same as: C06817
  Therapeutic category: 1124
  ATC code: N05BA12
  Product: D00225<JP/US>

Cross-references
  CAS: 28981-97-7
  PubChem: 7847292
  ChEBI: 2611
  PDB-CCD: 08H[PDBj]
  LigandBox: D00225
  J-GLOBAL: J9.279G
